Regulon: NiaR regulon
Organism: Bacillus halodurans C-125
Source: RegPrecise 3
Regulator type: Transcription factor
Regulation mode: repressor
Size: 6 genes in 3 operons
Method: comparative genomics reconstruction; positions are relative to the first gene's start codon
Biological process: NAD biosynthesis
Effector: Niacin
Regulator family: NiaR
Regulator locus tag: BH1216
Regulog: NiaR - Bacillales

Regulated operons:
Operon nifS-niaR
  Site: TACATATGTCTTGACATCTATA at -102 (score 6.4)
  nifS (BH1217): Cysteine desulfurase (EC 2.8.1.7)
  niaR (BH1216): NAD biosynthesis transcription regulator, HTH_11 family
Operon nadB-nadC-nadA
  Site: TATAGATGTCAAGACATATGTA at -39 (score 6.4)
  nadB (BH1218): L-aspartate oxidase (EC 1.4.3.16)
  nadC (BH1219): Probable nicotinate-nucleotide pyrophosphorylase [carboxylating] (EC 2.4.2.19)
  nadA (BH1220): Quinolinate synthetase (EC 4.1.99.-)
Operon niaY
  Site: GAAATGTGTCTTGTCATGTGTA at -85 (score 5.3)
  niaY (BH3254): Predicted nicotinate-regulated transporter NiaY
